Relations of Homo sapiens SLC19A3 in Comparative Toxicogenomics Database, through Pathway Commons
This database curates links between chemicals and genes. Its gene-to-gene pairs are inferred by rule, often only because both genes are linked to the same chemical, so the cited papers may not show a direct effect.

SLC19A3 changes the state of BID [PMID 15531508, 26528626]; CA12 [PMID 26528626, 30344913]; CA2 [PMID 26528626, 30344913]; CA6 [PMID 26528626, 30344913]; CA7 [PMID 26528626, 30344913]; CASP1 [PMID 26528626, 32968928]; CASP12 [PMID 26528626]; CASP3 [PMID 18037221, 19466539, 20600802, 21906609, 22278385, 23201480 and 24 more]; CASP7 [PMID 21906609, 26528626]; CXCL8 [PMID 16385087, 26528626]; ESR1 [PMID 22132214, 26528626, 33049310]; GADD45A [PMID 25469469, 26528626]; HMGB1 [PMID 25412314, 26528626]; HRH2 [PMID 1886288, 7657287, 8619239, 8701013, 8941028, 9377618 and 8 more]; IL12A [PMID 11752121, 12364868, 26528626]; IL12B [PMID 11752121, 12364868, 26528626]; IL1B [PMID 26528626, 26881113, 28484287, 29611404, 32968928, 34481870 and 4 more]; IL6 [PMID 16385087, 26528626, 34481870, 34773593, 35481549, 36515797]; INS [PMID 15531508, 26528626]; JUN [PMID 25469469, 26528626]; MAP3K1 [PMID 10737593, 26528626]; MAPT [PMID 25402454, 26528626]; MMP1 [PMID 17656145, 26528626]; MMP2 [PMID 20590612, 26528626]; MT-ND1 [PMID 9452319, 26528626].
SLC19A3 changes the state of NR1I2 [PMID 26528626, 33049310]; PARP1 [PMID 20946892, 24806433, 24875324, 25232110, 26102036, 26528626 and 3 more]; POU5F1 [PMID 22132214, 26528626]; PRL [PMID 21664031, 26528626]; PTK2 [PMID 11181820, 12111836, 12523938, 15033169, 15531508, 15948157 and 36 more]; RAF1 [PMID 10737593, 26528626]; RIPK1 [PMID 25412314, 26528626]; RIPK3 [PMID 25412314, 26528626]; SLC6A3 [PMID 17250655, 26528626]; SNCA [PMID 19287320, 23754278, 26528626]; SQSTM1 [PMID 26409479, 26528626]; SREBF2 [PMID 26528626, 29499335]; TNF [PMID 18700057, 26528626, 26881113, 28484287, 29611404, 30195017 and 5 more].
SLC19A3 has its expression controlled by HIF1A [PMID 34998824]; NOG [PMID 27188386]; PPARA [PMID 19710929]; TGFB1 [PMID 30165855].
SLC19A3 is affected by 17beta-estradiol [PMID 30165855]; 4,4'-sulfonyldiphenol [PMID 27685785]; Aflatoxin B2 alpha [PMID 30157460]; CGP 52608 [PMID 28238834]; FR900359 [PMID 37730182]; N(alpha)-methyl-L-tryptophan [PMID 31054353]; Verapamil [PMID 26528626]; amprolium [PMID 26528626]; benzo[a]pyrene [PMID 20106945, 27901495]; beta-naphthoflavone [PMID 32858204]; bisphenol A [PMID 27685785, 31601247]; cadmium atom [PMID 21120746]; chloroquine [PMID 26528626]; cisplatin [PMID 27392435]; cyclosporin A [PMID 20106945, 27989131]; desferrioxamine B [PMID 34998824]; dioxygen [PMID 34998824]; dorsomorphin [PMID 27188386]; entinostat [PMID 27188386]; ethanol [PMID 28986285]; famotidine [PMID 26528626]; fulvestrant [PMID 31601247]; hydrogen peroxide [PMID 20044591]; menadione [PMID 20044591]; metformin [PMID 26528626].
SLC19A3 is affected by nickel atom [PMID 25583101]; panobinostat [PMID 26272509, 27188386]; paracetamol [PMID 29067470]; perfluorooctane-1-sulfonic acid [PMID 32790152]; perfluorooctanoic acid [PMID 32790152]; phenformin [PMID 26528626]; phenobarbital [PMID 19159669]; pirinixic acid [PMID 19710929]; quercetin [PMID 21632981]; sodium arsenite [PMID 22714537, 28589171]; thiamine(1+) chloride [PMID 16705148]; trichostatin A [PMID 24935251]; urethane [PMID 28818685]; valproic acid [PMID 23179753, 24383497, 24935251, 25979313, 26272509, 27188386 and 2 more]; vorinostat [PMID 27188386]; zidovudine [PMID 24292225].
SLC19A3 is in a complex with RORA.